MNXR183136: reaction in the MetaNetX namespace

Reaction: (Glc)1(Man)1 (MNXM174043) = D-cellobiose (MNXM726888)
Not balanced or not checked.
Compounds:
- (Glc)1(Man)1 (MNXM174043; seedM:cpd21643)
- D-cellobiose (MNXM726888; chebi:17057), C12H22O11, charge 0, SMILES OC[C@H]1O[C@@H](O[C@H]2[C@H](O)[C@@H](O)C(O)O[C@@H]2CO)[C@H](O)[C@@H](O)[C@@H]1O

The same reaction in each source database:
- ModelSEED rxn39672: CELB = (Glc)1(Man)1
